Pathway figure: Targeting cancer cell integrins using gold nanorods in photothermal therapy inhibits migration through affecting cytoskeletal proteins
Paper: PMC5514737
Text mining of the figure suggests these Homo sapiens genes: RASGRF1, SRC, GRB2, RHOA, CRK, RAC1, DOCK1, LIMK1, PAK1, LIMK2
